Lycium fruit (JP19)
KEGG drug D06709

Properties:
* Source: Lycium chinense, Lycium barbarum
* Component: Betaine, Vitamins, Zeaxanthin, Physalien, beta-Sitosterol, Cinnamic acid, Kukoamine A, Kukoamine B, Kukoamine C, Kukoamine D

Efficacy:
* Analeptic

Classification:
* Therapeutic category of drugs in Japan > 5  Crude drugs and Chinese medicine formulations > 51  Crude drugs > 510  Crude drugs > 5100  Crude drugs
* Risk category of Japanese OTC drugs > Third-class OTC drugs > Crude drugs > Lycium fruit
* Traditional Chinese Medicine in Japan > Crude drugs > Drugs for Qi > Drugs for replenishing Qi
* Crude drugs > Dicot plants: asterids > Solanaceae (nightshade family)
* Drugs listed in the Japanese Pharmacopoeia > Crude drugs

Comment:
* Solanaceae (nightshade family) Lycium mature fruit
* Major component: Betaine
* Therapeutic category: 5100
* Product: D06709<JP>

Cross-references:
* PubChem: 47208360
